Signaling pathway of IL-1B and IL-18
Inflammation and Inflammasomes: Pros and Cons in Tumorigenesis. Liliana R. Balahura, et al. J Immunol Res. 2020;2020:2549763. PMC7520695, Figure 3

Signaling pathway of IL-1β and IL-18. IL-1β molecules are released in the cytosol and bind to IL-1R1 receptor in order to form a heterodimer with IL-1RAP. IL-1R is phosphorylated by MyD88 and IRAKs; thus, TRAF-6 are activated and able to further activate specific MAP kinases and NF-κB. Then, NF-κB is translocated to the nucleus and initiates the transcription of proinflammatory molecules. Similar to IL-1β, the IL-18 molecules follow a parallel pathway with the same outcome of production of proinflammatory molecules (image created in https://BioRender.com).

Possible Homo sapiens genes, matched automatically to the figure's text: IL16, IL1RAP, IL1R1, MYD88, TRAF6
